superoxide radicals degradation

Organism: Saccharomyces cerevisiae S288C
Source: YeastCyc 27.5

Reactions in order:
1. 2 H+ + 2 superoxide => hydrogen peroxide + oxygen (EC 1.15.1.1; SUPEROX-DISMUT-RXN)
   enzyme: superoxide dismutase, encoded by SOD2 (YHR008C); evidence: PMID 15851472
   enzyme: superoxide dismutase, gene not recorded (protein CPX-2896); evidence: PMID 3290902
2. 2 hydrogen peroxide => 2 H2O + oxygen (EC 1.11.1.21, 1.11.1.6; CATAL-RXN)
   enzyme: catalase, encoded by CTT1 (YGR088W); cofactors: heme b, NADPH; evidence: PMID 12054464
   enzyme: catalase A, encoded by CTA1 (YDR256C); cofactors: heme b, NADPH; evidence: PMID 12054464

Genes (4): SOD2, CTT1, CTA1, SOD1

Identifier: DETOX1-PWY
Synonyms: removal of superoxide radicals
Pathway class: Reactive Oxygen Species Degradation
Part of: reactive oxygen species degradation
Evidence: computational, experimental
References: PMID 12054464, 3290902, 15851472
